# amino acid (lysine/arginine/ornithine/histidine/octopine) ABC transporter periplasmic binding protein (PA5153)

Organism: Pseudomonas aeruginosa PAO1
Location: Periplasmic
General function: transport, L-ornithine import into cell
Specific function: transporter activity